Pathway: S-adenosyl-L-methionine biosynthesis
Organism: Paracidovorax citrulli (strain AAC00-1) (Acidovorax citrulli)

Class: Amino-acid biosynthesis

Sub-pathway: S-adenosyl-L-methionine from L-methionine
Step 1 of 1: S-adenosylmethionine synthase, gene metK (Aave_0979), UniProt A1TKT9, EC 2.5.1.6
  L-methionine + ATP + H2O = S-adenosyl-L-methionine + phosphate + diphosphate [RHEA:21080]
  Cofactors: Mg(2+), K(+)
  Location: Cytoplasm
  Function: Catalyzes the formation of S-adenosylmethionine (AdoMet) from methionine and ATP. The overall synthetic reaction is composed of two sequential steps, AdoMet formation and the subsequent tripolyphosphate hydrolysis which occurs prior to release of AdoMet from the enzyme.
  Evidence for the pathway: by sequence model
